# thrombospondin-type laminin G domain and EAR repeat-containing protein
KEGG ortholog K24437
Symbol: TSEAR

## Diseases
Deafness, autosomal recessive (H00605)
Tooth agenesis (H00625)
Hypohidrotic ectodermal dysplasia (H00651)

## Functional classification
KEGG Orthology (KO) > Brite Hierarchies > Protein families: signaling and cellular processes > Cilium and associated proteins
KEGG Orthology (KO) > Brite Hierarchies > Protein families: signaling and cellular processes > Domain-containing proteins not elsewhere classified
Cilium and associated proteins > Other cilia and associated proteins > Stereociliary proteins
Domain-containing proteins not elsewhere classified > Thrombospondin domain-containing proteins > Other thrombospondin domain-containing proteins

## Genes in model organisms
Homo sapiens (human): TSPEAR
Mus musculus (house mouse): Tspear
Rattus norvegicus (rat): Tspear
Danio rerio (zebrafish): tspearb, tspeara

## References
Scheel H et al. A common protein interaction domain links two recently identified epilepsy genes. Hum Mol Genet 11:1757-62 (2002) doi:10.1093/hmg/11.15.1757
